1-Methyl-3-isobutylxanthine
Oryctolagus cuniculus, Comparative Toxicogenomics Database, MeSH D015056

Effects on cell and tissue processes:
- 1-Methyl-3-isobutylxanthine results in increased lipid catabolic process, in Adipocytes (PMID 7910434)
- Alprostadil inhibits the reaction [1-Methyl-3-isobutylxanthine results in increased lipid catabolic process], in Adipocytes (PMID 7910434)
- Brimonidine Tartrate inhibits the reaction [1-Methyl-3-isobutylxanthine results in increased lipid catabolic process], in Adipocytes (PMID 7910434)
- Clonidine inhibits the reaction [1-Methyl-3-isobutylxanthine results in increased lipid catabolic process], in Adipocytes (PMID 7910434)
- Phenylisopropyladenosine inhibits the reaction [1-Methyl-3-isobutylxanthine results in increased lipid catabolic process], in Adipocytes (PMID 7910434)
